A biochemical reaction

## Equation
2-Acyl-sn-glycero-3-phosphocholine <=> 1-Acyl-sn-glycero-3-phosphocholine

## Compounds
- 1-Acyl-sn-glycero-3-phosphocholine (C04230, C9H20NO7PR)
- 2-Acyl-sn-glycero-3-phosphocholine (C04233, C9H20NO7PR)

## Substrate-product pairs
- 1-Acyl-sn-glycero-3-phosphocholine / 2-Acyl-sn-glycero-3-phosphocholine (RC01934)

Name of this reaction: lysolecithin 2,3-acylmutase
KEGG reaction R03334

## Enzymes
- lysolecithin acylmutase (EC 5.4.1.1)

## Cross-references
- RHEA: 24359
